KMT5C: pathway-derived functional interactions
Reactome functional interaction network. Organism: Homo sapiens.

- KMT5C acts on [catalysis] H4C1.